EMILIN1 (Homo sapiens): relations recorded in Comparative Toxicogenomics Database

EMILIN1 is affected by Bisphenol B [PMID 34186270]; N(alpha)-methyl-L-tryptophan [PMID 31054353]; S-(1,2-dichlorovinyl)-L-cysteine [PMID 35811015]; Selenium [PMID 19244175]; Vitamin E [PMID 19244175]; aristolochic acid A [PMID 33212167]; benzo[a]pyrene [PMID 27901495, 30157460]; beta-naphthoflavone [PMID 19737606]; bisphenol F [PMID 34186270]; butanal [PMID 26079696]; cisplatin [PMID 27594783]; deoxynivalenol [PMID 31863870]; doxorubicin [PMID 29803840]; formaldehyde [PMID 23649840]; hydrogen peroxide [PMID 23410634]; lipopolysaccharide [PMID 35811015]; menadione [PMID 23410634]; methyl methanesulfonate [PMID 23649840]; tert-butyl hydroperoxide [PMID 23410634]; valproic acid [PMID 29154799].